# 2-[(L-alanin-3-ylcarbamoyl)methyl]-2-hydroxybutanedioate decarboxylase
KEGG ortholog K23373
Symbol: sbnH
EC: 4.1.1.117

Reactions catalysed:
2-[(L-Alanin-3-ylcarbamoyl)methyl]-2-hydroxybutanedioate <=> 2-[(2-Aminoethylcarbamoyl)methyl]-2-hydroxybutanedioate + CO2 (R12309)

Pathways:
Biosynthesis of various siderophores (map00975)
Metabolic pathways (map01100)
Biosynthesis of secondary metabolites (map01110)

Modules:
Staphyloferrin B biosynthesis, L-serine => staphyloferrin B (M00875)

Functional classification:
Enzymes > 4. Lyases > 4.1  Carbon-carbon lyases > 4.1.1  Carboxy-lyases > 4.1.1.117  2-[(L-alanin-3-ylcarbamoyl)methyl]-2-hydroxybutanedioate decarboxylase

Cross-references:
COG: COG0019

References:
Dale SE et al. Role of siderophore biosynthesis in virulence of Staphylococcus aureus: identification and characterization of genes involved in production of a siderophore. Infect Immun 72:29-37 (2004) doi:10.1128/IAI.72.1.29-37.2004
Cheung J et al. Molecular characterization of staphyloferrin B biosynthesis in Staphylococcus aureus. Mol Microbiol 74:594-608 (2009) doi:10.1111/j.1365-2958.2009.06880.x
